adenosine nucleotides degradation III

Organisms with evidence: Azotobacter vinelandii, Escherichia coli K-12 substr. MG1655
Source: MetaCyc

Identifier: PWY-6617
Synonyms: adenosine ribonucleotide/ribonucleoside metabolism
Pathway class: Adenosine Nucleotide Degradation
Expected taxonomic range: Bacteria
References: PMID 7000783, 2690948

Summary:
General Background

The distinction between nucleoside degradation and salvage is not always straight forward. A general rule is that degradation pathways start with the nucleotide forms and convert them to simpler forms, eventually leading to complete mineralization, while salvage pathways start with either the nucleoside or the free base form, and convert those to the nucleotide forms.

Nucleotide recycling is achieved by a combination of both types - a nucleotide is partially degraded via a degradation pathway, but the products are shuttled into a salvage pathway rather then towrds complete mineralization.

About This Pathway

The pathway that is described here is a degradation pathway found in some bacteria, that typically feeds into a salvage pathway. In Escherichia coli K-12 this is the major route of AMP catabolism. AMP degradation is not used necessarily for energy production, but is often required for maintaining the ATP to AMP ratio at relatively constant levels in the face of declining absolute levels of ATP. Thus partial degradation of AMP to a product that can be recycled to the nucleotide later is desired.

The enzyme AMP nucleosidase ( EC 3.2.2.4 Can convert AMP into adenine in a single step [PMID 7000783]. The adenine that is produced in the nucleosidase reaction can be reincorporated into the purine pool via the salvage pathways [PMID 7000783, 2690948].

Steps:
1. AMP + H2O => D-ribofuranose 5-phosphate + adenine (EC 3.2.2.4; AMP-NUCLEOSID-RXN)
   enzyme: AMP nucleosidase [Escherichia coli], encoded by amn (b1982); activated by MgATP2- (allosteric); inhibited by phosphate (allosteric), formycin 5'-PO4 (competitive); located in cytosol
   enzyme: AMP nucleosidase [Escherichia coli], encoded by ppnN (b2795); located in cytosol

Genes (2): amn, ppnN
